Candidate Mus musculus genes, from OCR of the figure and alias matching: Hc, Piezo1, Panx1

Caption: Illustration of mechanical loading activated-Piezo1 induces opening of Cx43 HCs via PI3K-Akt pathway. Fluid flow shear stress (FFSS) induces the activation of the Piezo1 Channel, increasing the intracellular Ca2+ levels, leading to an increase in the activity of both Cx43 HCs and Panx1 channels, allowing the release of ATP. Extracellular ATP activates P2X receptors promoting the entrance of Ca2+ into the cytoplasm, holding the activity of Cx43 HCs and Panx1 channels. Active Piezo1 Channel complex could lead to the activation of the AKT pathway and stabilization of active Cx43 HCs in the cell surface. This system could be inactivated by the action of extracellular phosphatases and reducing the ATP levels. The inhibition of Piezo1 channels (Dooku1) and/or AKT pathway (LY) close Cx43 HCs
Paper: Mechanosensitive piezo1 calcium channel activates connexin 43 hemichannels through PI3K signaling pathway in bone. Yan Zeng, et al. Cell Biosci. 2022;12:191. PMC9716748, F8
Pathway figure: Mechanosensitive piezo1 calcium channel activates connexin 43 hemichannels through PI3K signaling pathway in bone
